Pathway figure: Peroxisome biogenesis
Paper: Redox Regulation of Homeostasis and Proteostasis in Peroxisomes. Cheryl L. Walker, et al. Physiol Rev. 2018 Jan 1;98(1):89-115. PMC6335096, F4
Automatic matches of the figure's words to Homo sapiens gene names (unchecked): GET3, PEX6, PEX1, PEX19, PEX5, PEX7

Caption: Peroxisome biogenesis. Details of peroxisome generation by de novo synthesis, and by growth and fission, are shown here. In the de novo pathway, peroxisomes are formed via budding from the endoplasmic reticulum (ER) and pairwise heterotypic fusion of two vesicles. Initiation begins by the peroxisomal membrane proteins (PMPs) entering into the ER via Sec61 or GET3 and traffic through the ER to get into the vesicles. One of the vesicles contains a set of RING finger proteins (PEX2, PEX10, and PEX12), while the other vesicle contains a set of docking group proteins. Following heterotypic fusion, both vesicles merge and form an import complex group. PEX1 and PEX6 are found on separate preperoxisomal vesicles and are necessary for heterotypic fusion. Once peroxisomes are formed, they grow by import of matrix and membrane-targeted proteins via the import receptor PEX5/PEX7 and PEX19, respectively, to form mature peroxisomes. In turn, mature peroxisomes grow by fission which begins with membrane remodeling and elongation by PEX11. The elongated extension grows and dynamin-related proteins (DRPs), which are also involved in fission of mitochondria, including the Fis1 (or DLP1; dynamin-like proteins in mammalian cells) are recruited from the cytosol to help with the fission and formation of new peroxisomes.
